Pathway figure: Reactive oxygen species mediate Na+-induced SOS1 mRNA stability in Arabidopsis
Paper: Reactive oxygen species mediate Na+-induced SOS1 mRNA stability in Arabidopsis. Jung-Sung Chung, et al. Plant J. ;53(3):554-565. PMC3128381, F7

Caption: (a) Hypothetical model showing the early signaling events and downstream signal transduction regulating the stability of SOS1 mRNA. Under Na+ stress, operation of SOS1 would cause extracellular pH elevation, which could be required for activation and/or maintenance of the plasma membrane-bound NADPH oxidase activity that produces extracellular reactive oxygen species (ROS). Extracellular ROS could serve as signaling molecules to trigger gene regulation. The stability of SOS1 mRNA could be increased through a positive feedback regulation upon salt stress.(b) Redox cycling of paraquat (PQ) coupling with the plasma membrane NADPH oxidases. The plasma membrane-bound NADPH oxidase could be an enzymatic source of electrons for the formation of free radical paraquat (PQ+) from normal divalent cation paraquat (PQ2+). Rapid reoxidation of PQ+ causes production of ROS through transfer of electrons to molecular oxygen. The PQ redox cycling, which causes enormous extracellular ROS production deleterious to plant cells, could be dependent on SOS1 activity that would be required for activation and/or maintenance of the NADPH oxidase activity. See the Discussion in the text for a detailed explanation.
